Relations of Homo sapiens CNN3-DT in Comparative Toxicogenomics Database, through Pathway Commons

CNN3-DT is affected by aristolochic acid A [PMID 33212167]; perfluorononanoic acid [PMID 32588087]; temozolomide [PMID 31758290].